PDS5B (PDS5, regulator of cohesion maintenance, homolog B (S. cerevisiae))
Signalling relations curated in SPIKE. Organism: Homo sapiens.

- Upstream: ATR regulates (effect not stated) PDS5B by phosphorylation. QIN [Mu 2007, PMID 17478428]
- Upstream: ATM regulates (effect not stated) PDS5B by phosphorylation [Matsuoka 2007, PMID 17525332]
- Interacts with: STAG1 (IP) [PMID 15855230]; WAPL [PMID 17113138]; BCL2L11 (IP) [PMID 15855230]; STAG2 (IP) [PMID 15855230]; PDS5B (IP) [PMID 15855230]; PDS5B (IP) [PMID 15855230]; RAD21 (IP) [PMID 15855230]